RHEA:58832: plant 4,4-dimethylsterol C-4alpha-methyl-monooxygenase

Enzyme classification: EC 1.14.18.10, plant 4,4-dimethylsterol C-4alpha-methyl-monooxygenase
Equation: 24-methylenecycloartanol + 6 Fe(II)-[cytochrome b5] + 3 O2 + 5 H(+) = 4alpha-carboxy-4beta,14alpha-dimethyl-9beta,19-cyclo-5alpha-ergost-24(24(1))-en-3beta-ol + 6 Fe(III)-[cytochrome b5] + 4 H2O
Left side:
- 24-methylenecycloartanol: CHEBI:1307; formula C31H52O, charge 0; SMILES C=C(CC[C@@H](C)[C@H]1CC[C@@]2(C)[C@@H]3CC[C@H]4C(C)(C)[C@@H](O)CC[C@@]45C[C@@]35CC[C@]12C)C(C)C
- 6 x Fe(II)-[cytochrome b5]: GENERIC:10438; reactive part Fe(2+) (CHEBI:29033)
- 3 x O2 [dioxygen]: CHEBI:15379; formula O2, charge 0; SMILES O=O
- 5 x H(+) [hydron]: CHEBI:15378; formula H, charge 1; SMILES [H+]
Right side:
- 4alpha-carboxy-4beta,14alpha-dimethyl-9beta,19-cyclo-5alpha-ergost-24(24(1))-en-3beta-ol [4α-carboxy-4β,14α-dimethyl-9β,19-cyclo-5α-ergost-24(241)-en-3β-ol(1−)]: CHEBI:142916; formula C31H49O3, charge -1; SMILES C=C(CC[C@@H](C)[C@H]1CC[C@@]2(C)[C@@H]3CC[C@H]4[C@](C)(C(=O)[O-])[C@@H](O)CC[C@@]45C[C@@]35CC[C@]12C)C(C)C
- 6 x Fe(III)-[cytochrome b5]: GENERIC:10439; reactive part Fe(3+) (CHEBI:29034)
- 4 x H2O [water]: CHEBI:15377; formula H2O, charge 0; SMILES O
Reaction SMILES (left to right): [H][C@@]12CC[C@@]3([H])C(C)(C)[C@@H](O)CC[C@@]34C[C@@]14CC[C@@]1(C)[C@@]2(C)CC[C@]1([H])[C@H](C)CCC(=C)C(C)C.[Fe+2].[Fe+2].[Fe+2].[Fe+2].[Fe+2].[Fe+2].O=O.O=O.O=O.[H+].[H+].[H+].[H+].[H+]>>[H][C@@]12CC[C@]3([H])[C@@]4(CC[C@H](O)[C@@]3(C)C(=O)[O-])C[C@@]14CC[C@@]1(C)[C@@]2(C)CC[C@]1([H])[C@H](C)CCC(=C)C(C)C.[Fe+3].[Fe+3].[Fe+3].[Fe+3].[Fe+3].[Fe+3].[H]O[H].[H]O[H].[H]O[H].[H]O[H]
Status: approved, chemically balanced.
Cross-references: MetaCyc RXN-19720
Comment: Multi-step reaction: RHEA:58836 + RHEA:58860 + RHEA:58864

Enzymes curated in Swiss-Prot (2 proteins, 1 organisms):
- Arabidopsis thaliana (Mouse-ear cress): SMO1-2, Methylsterol monooxygenase 1-2 (Q1EC69; by similarity); SMO1-1, Methylsterol monooxygenase 1-1 (Q8L7W5; experimental; PMID:14653780)

Literature: PMID:11707264, PMID:8505296, PMID:14653780, PMID:9240456, PMID:21147141
